# 8-demethyltetracenomycin C L-rhamnosyltransferase
KEGG ortholog K19566
Symbol: elmGT
EC: 2.4.1.331

Reactions catalysed:
* dTDP-L-rhamnose + 8-Demethyltetracenomycin C <=> dTDP + 8-Demethyl-8-alpha-L-rhamnosyltetracenomycin C (R10955)

Pathways:
* Biosynthesis of type II polyketide products (map01057)
* Metabolic pathways (map01100)
* Biosynthesis of secondary metabolites (map01110)

Modules:
* Elloramycin biosynthesis, 8-demethyltetracenomycin C => elloramycin A (M00784)

Functional classification:
* KEGG Orthology (KO) > Brite Hierarchies > Protein families: metabolism > Polyketide biosynthesis proteins
* Enzymes > 2. Transferases > 2.4  Glycosyltransferases > 2.4.1  Hexosyltransferases > 2.4.1.331  8-demethyltetracenomycin C L-rhamnosyltransferase
* Polyketide biosynthesis proteins > Polyketide tailoring proteins > Glycosyltransferase

Cross-references:
* CAZy: GT1

References:
* Blanco G et al. Identification of a sugar flexible glycosyltransferase from Streptomyces olivaceus, the producer of the antitumor polyketide elloramycin. Chem Biol 8:253-63 (2001) doi:10.1016/S1074-5521(01)00010-2
